Target family: 4A. Nerve growth factor IB-like receptors
Class: nuclear hormone receptor

Members:
Nerve Growth factor IB: NR4A1 (nuclear receptor subfamily 4 group A member 1)
Nuclear receptor related 1: NR4A2 (nuclear receptor subfamily 4 group A member 2)
Neuron-derived orphan receptor 1: NR4A3 (nuclear receptor subfamily 4 group A member 3)